SMC1A: innate immunity interactions
Curated in InnateDB. Organism: Homo sapiens.

CDK2 interacts with SMC1A (physical association). coimmunoprecipitation, embryonic stem cell line, PMID 21319273; affinity chromatography technology, PMID 21319273
EED interacts with SMC1A (physical association). anti bait coimmunoprecipitation, epithelial cell, prostate gland, PMID 24457600; affinity chromatography technology, PMID 24457600
MECOM interacts with SMC1A (physical association). anti bait coimmunoprecipitation, epithelial cell, ovary adenocarcinoma cell line, PMID 23858473
RNF2 interacts with SMC1A (physical association). anti bait coimmunoprecipitation, epithelial cell, prostate gland, PMID 24457600; affinity chromatography technology, PMID 24457600
SMC1A interacts with RAD21 (physical association). affinity chromatography technology, PMID 17112726; affinity chromatography technology, PMID 11590136; two hybrid, PMID 22145905; affinity chromatography technology, PMID 15737063; affinity chromatography technology, PMID 22145905; anti bait coimmunoprecipitation, PMID 23242214; anti bait coimmunoprecipitation, PMID 22885700